Kinetic measurements of one enzymatic reaction
Bacteroides ovatus: alpha-D-xyloside xylohydrolase (EC 3.2.1.177), BACOVA_02646 (A7LXT0). Source: A discrete genetic locus confers xyloglucan metabolism in select human gut Bacteroidetes (PMID 24463512).
  forward direction; rate law Michaelis-Menten; recombinant; pH 7.6, 37 °C; concentration(XXXG) 0 to 0.002 M, concentration(unknown compound) 2e-07 to 2e-06 M, Km(XXXG) 0.000223 ± 4.6e-05 M, kcat/Km(XXXG) 1.462e+05 M^-1 s^-1, kcat 32.6 ± 2.1 s^-1

Reaction: H2O + XXXG <-> hydrolyzed XXXG (SABIO-RK)